peroxygenase
KEGG ortholog K17991
Symbol: PXG
EC: 1.11.2.3

## Reactions catalysed
  (9Z)-Octadecenoic acid + Lipid hydroperoxide <=> 9,10-Epoxystearate + Alcohol (R09462)
  18-Hydroxyoleate + Lipid hydroperoxide <=> 9,10-Epoxy-18-hydroxystearate + Alcohol (R09463)

## Pathways
  Cutin, suberine and wax biosynthesis (map00073)

## Functional classification
  Enzymes > 1. Oxidoreductases > 1.11  Acting on a peroxide as acceptor > 1.11.2  Peroxygenases > 1.11.2.3  plant seed peroxygenase

## Genes in model organisms
  Arabidopsis thaliana (thale cress): AT1G23240, CLO4, AT1G70680, RD20, ATS1, AT5G29560, ATPXG2
  Oryza sativa japonica (Japanese rice): 107275967, 4330643, 4332103, OsJ_15434, 4340663, 4340664, 4340665, 9267086

## Cross-references
  GO: 1990137

## References
  Hanano A et al. Plant seed peroxygenase is an original heme-oxygenase with an EF-hand calcium binding motif. J Biol Chem 281:33140-51 (2006) doi:10.1074/jbc.M605395200
